# Aspartame acesulfame (NF)
KEGG drug D08862

## Properties
* Formula: C14H18N2O5. C4H5NO4S
* Exact mass: 457.1155
* Mol weight: 457.4549

## Efficacy
* Pharmaceutic aid (sweetener)

## Targets
* TAS1R2
* TAS1R3

## Pathways of the targets
* Taste transduction (hsa04742)
* Carbohydrate digestion and absorption (hsa04973)

## Classification
* Target-based classification of drugs > G Protein-coupled receptors > Metabotropic glutamate receptor family > Chemoreception > TAS1R2
* Target-based classification of drugs > G Protein-coupled receptors > Metabotropic glutamate receptor family > Chemoreception > TAS1R3

## Comment
* Chemical structure group: DG01355

## Cross-references
* CAS: 106372-55-8
* PubChem: 96025545
* LigandBox: D08862
